campesterol
Rattus norvegicus, Comparative Toxicogenomics Database, MeSH C021273

Effects on cell and tissue processes:
- [Saccharin affects metabolic process] which results in decreased abundance of campesterol, in Plasma (PMID 35588986)
- [esculentoside A affects steroid metabolic process] which results in increased abundance of campesterol, in Plasma (PMID 33788351)
- [Genistein affects steroid metabolic process] which results in decreased abundance of campesterol, in Plasma (PMID 39954026)
